Reaction: H2O + Isomaltotriose <-> alpha-D-Glucose + Isomaltose (SABIO-RK)

Bacillus sp.: alpha-glucosidase (EC 3.2.1.20).
  H2O + Isomaltotriose => alpha-D-Glucose + Isomaltose; recombinant; pH 6, 55 °C; Vmax 0.0001333 mol s^-1 g^-1, Km(Isomaltotriose) 0.0067 M
Streptococcus mutans: glucan 1,6-alpha-glucosidase (EC 3.2.1.70), dexB (Q99040). Source: Structural elements in dextran glucosidase responsible for high specificity to long chain substrate (PMID 16503208).
  H2O + Isomaltotriose => Isomaltose + alpha-D-Glucose
  H2O + Isomaltotriose => Isomaltose + alpha-D-Glucose; rate law Michaelis-Menten; recombinant; pH 6, 37 °C; kcat 541 s^-1, concentration(Isomaltotriose) 0.0002 to 0.064 M, Km(Isomaltotriose) 0.00317 M, kcat/Km(Isomaltotriose) 1.71e+05 M^-1 s^-1, concentration(unknown compound) 5.48e-10 to 6.8e-06 M